The Halogen-bond-containing Compound Anion Carrier (HCAC) Family (TC 2.B.16)

Transporter Classification Database family. Class 2: Electrochemical Potential-driven Transporters; subclass 2.B: Nonribosomally synthesized porters.

Jentzsch and Matile 2014 reviewed the application of halogen bonds to transport anions across lipid bilayer membranes. In this review, the introduction provides a brief description of biological and synthetic transport systems. Emphasis is on examples that explore interactions beyond the coordination with lone pairs or hydrogen bonds for the recognition of cations and anions, particularly cation-pi and anion-pi interactions, and on structural motifs that are relevant for transport studies with halogen bonds. Section 2 summarizes the use of macrocyclic scaffolds to achieve transport with halogen bonds, focusing on cyclic arrays of halogen-bond donors of different strengths on top of calixarene scaffolds. This section also introduces methods to study anion binding in solution and anion transport in fluorogenic vesicles. In Sect. 3, transport studies with monomeric halogen bond-donors are summarized. This includes the smallest possible organic anion transporter, trifluoroiodomethane, a gas that can be bubbled through a suspension of vesicles to turn on transport. Anion transport with a gas nicely illustrates the power of halogen bonds for anion transport. Like hydrogen bonds, they are directional and strong, but compared to hydrogen-bond donors, halogen-bond donors are more lipophilic. Section 3 also offers a concise introduction to the measurement of ion selectivity in fluorogenic vesicles and conductance experiments in planar bilayer membranes. Section 4 introduces the formal unrolling of cyclic scaffolds into linear scaffolds that can span lipid bilayers. As privileged transmembrane scaffolds, the importance of hydrophobically matching fluorescent p-oligophenyl rods is confirmed. The first formal synthetic ion channel that operates by cooperative multiion hopping along transmembrane halogen-bonding cascades is described. Compared to homologs for anion-pi interactions, transport with halogen bonds is clearly more powerful.